NDP-1-epi-valienol 7-phosphate + dTDP-4-amino-4,6-dideoxy-D-glucose <=> dTDP-acarviose-7-phosphate
KEGG reaction R11247

Equation
NDP-1-epi-valienol 7-phosphate + dTDP-4-amino-4,6-dideoxy-D-glucose <=> dTDP-acarviose-7-phosphate

Compounds
- dTDP-4-amino-4,6-dideoxy-D-glucose (C04268, C16H27N3O14P2)
- NDP-1-epi-valienol 7-phosphate (C21207, C12H22O17P3R)
- dTDP-acarviose-7-phosphate (C21208, C23H38N3O21P3)

Substrate-product pairs
- dTDP-4-amino-4,6-dideoxy-D-glucose / dTDP-acarviose-7-phosphate (RC03400)
- NDP-1-epi-valienol 7-phosphate / dTDP-acarviose-7-phosphate (RC03401)

Pathways
- Acarbose and validamycin biosynthesis (map00525)
- Metabolic pathways (map01100)
- Biosynthesis of secondary metabolites (map01110)

Modules
- Acarbose biosynthesis, sedoheptulopyranose-7P => acarbose (M00814)

Enzymes
- (EC 2.4.-.-)

Orthologs
- glycosyltransferase AcbS (acbS, K20430)

Comment
- unclear reaction
